Pathway figure: Transforming Growth FactorB Promotes Pro-fibrotic Behavior by Serosal Fibroblasts via PKC and ERK1/2 Mitogen Activated Protein Kinase Cell Signaling
Paper: Transforming Growth Factor-β Promotes Pro-fibrotic Behavior by Serosal Fibroblasts via PKC and ERK1/2 Mitogen Activated Protein Kinase Cell Signaling. Jurgen J. W. Mulsow, et al. Ann Surg. 2005 Dec;242(6):880-889. PMC1409881, F1
Possible Homo sapiens genes, matched automatically to the figure's text: HRAS, PRKCI, PRKCQ, MAP2K1, KRAS, PRKCD, PRKCB, PRKCZ, BRAF, SMAD6, PRKD3, RAF1, ARAF, PRKCG, MAP2K2, PRKCH, SMAD4, SMAD2, PRKCA, PRKCE, SMAD9, SMAD7, SMAD3, MAPK1, NRAS, SMAD5, MAPK3, SMAD1

Caption: FIGURE 1. TGF-β cell signaling via Smad proteins and ERK 1/2 MAP kinase pathways. The ERK 1/2 pathway is activated by phosphorylation in a PKC-dependent or -independent manner and signals to the nucleus where gene transcription is regulated. Go6850 is a broad spectrum PKC inhibitor, PD98059 inhibits MEK 1, while Uo126 inhibits both MEK 1 and 2 subtypes.
